N-acetylmuramate degradation in Glaesserella parasuis serovar 5 (strain SH0165) (Haemophilus parasuis)

Class: Amino-sugar metabolism

Member: N-acetylmuramic acid 6-phosphate etherase, gene murQ (HAPS_0707), UniProt B8F4V1, EC 4.2.1.126
  N-acetyl-D-muramate 6-phosphate + H2O = N-acetyl-D-glucosamine 6-phosphate + (R)-lactate [RHEA:26410]
  Function: Specifically catalyzes the cleavage of the D-lactyl ether substituent of MurNAc 6-phosphate, producing GlcNAc 6-phosphate and D-lactate. Together with AnmK, is also required for the utilization of anhydro-N-acetylmuramic acid (anhMurNAc) either imported from the medium or derived from its own cell wall murein, and thus plays a role in cell wall recycling.
  Evidence for the pathway: by sequence model
